Salts
Rattus norvegicus, Comparative Toxicogenomics Database, MeSH D012492

Interactions in context:
- TRPV1 protein alternative form affects the susceptibility to Salts (PMID 15146042)
